Akr1c14 (MGI:MGI:2145458)
GO-CAM causal activity model. Organism: Mus musculus.

Annotated activities:
- Akr1c14 has androsterone dehydrogenase [NAD(P)+] activity [direct assay: PMID 16191478]